cytidylate cyclase
Rhea reaction RHEA:14737

Enzyme classification: EC 4.6.1.6, cytidylate cyclase
Equation: CTP = 3',5'-cyclic CMP + diphosphate
Left side:
- CTP [CTP(4−)]: CHEBI:37563; formula C9H12N3O14P3, charge -4; SMILES Nc1ccn([C@@H]2O[C@H](COP(=O)([O-])OP(=O)([O-])OP(=O)([O-])[O-])[C@@H](O)[C@H]2O)c(=O)n1
Right side:
- 3',5'-cyclic CMP [3',5'-cyclic CMP(1−)]: CHEBI:58003; formula C9H11N3O7P, charge -1; SMILES Nc1ccn([C@@H]2O[C@@H]3COP(=O)([O-])O[C@H]3[C@H]2O)c(=O)n1
- diphosphate [diphosphate(3−)]: CHEBI:33019; formula HO7P2, charge -3; SMILES O=P([O-])([O-])OP(=O)([O-])O
Reaction SMILES (left to right): NC1=NC(=O)N([C@@H]2O[C@H](COP(=O)([O-])OP(=O)([O-])OP(=O)([O-])[O-])[C@@H](O)[C@H]2O)C=C1>>NC1=NC(=O)N([C@@H]2O[C@@H]3COP(=O)([O-])O[C@H]3[C@H]2O)C=C1.O=P([O-])([O-])OP(=O)([O-])O
Status: approved, chemically balanced.
Gene Ontology function: GO:0047805 cytidylate cyclase activity
Cross-references: MetaCyc CYTIDYLATE-CYCLASE-RXN; KEGG R00574

Enzymes curated in Swiss-Prot (3 proteins, 2 organisms):
- Escherichia coli: pycC, Cytidylate cyclase (P0DV24; experimental; PMID:34644530); pycC, Cytidylate cyclase (P0DV26; experimental; PMID:34644530)
- Staphylococcus aureus: pycC, Cytidylate cyclase (P0DV38; experimental; PMID:34644530)

Literature: PMID:34644530, PMID:20521845, PMID:23778
